Organism: Bacillus cereus (strain ATCC 14579 / DSM 31 / CCUG 7414 / JCM 2152 / NBRC 15305 / NCIMB 9373 / NCTC 2599 / NRRL B-3711)

Sub-pathway: 2-hydroxy-3-oxobutyl phosphate from D-ribulose 5-phosphate
Step 1 of 1: Riboflavin biosynthesis protein RibBA, gene ribBA (BC_4111), UniProt Q818X6, EC 4.1.99.12, 3.5.4.25
  D-ribulose 5-phosphate = (2S)-2-hydroxy-3-oxobutyl phosphate + formate + H(+) [RHEA:18457]
  GTP + 4 H2O = 2,5-diamino-6-hydroxy-4-(5-phosphoribosylamino)-pyrimidine + formate + 2 phosphate + 3 H(+) [RHEA:23704]
  Cofactors: Mg(2+), Mn(2+), Zn(2+)
  Evidence for the pathway: by sequence model

Sub-pathway: 5-amino-6-(D-ribitylamino)uracil from GTP
Step 1 of 4: Riboflavin biosynthesis protein RibBA, gene ribBA (BC_4111), UniProt Q818X6, EC 4.1.99.12, 3.5.4.25
  D-ribulose 5-phosphate = (2S)-2-hydroxy-3-oxobutyl phosphate + formate + H(+) [RHEA:18457]
  GTP + 4 H2O = 2,5-diamino-6-hydroxy-4-(5-phosphoribosylamino)-pyrimidine + formate + 2 phosphate + 3 H(+) [RHEA:23704]
  Cofactors: Mg(2+), Mn(2+), Zn(2+)
  Function: Catalyzes the conversion of D-ribulose 5-phosphate to formate and 3,4-dihydroxy-2-butanone 4-phosphate.
  Function: Catalyzes the conversion of GTP to 2,5-diamino-6-ribosylamino-4(3H)-pyrimidinone 5'-phosphate (DARP), formate and pyrophosphate.
  Evidence for the pathway: by sequence model

Sub-pathway: riboflavin from 2-hydroxy-3-oxobutyl phosphate and 5-amino-6-(D-ribitylamino)uracil
Step 1 of 2: 6,7-dimethyl-8-ribityllumazine synthase, gene ribH (BC_4112), UniProt Q818X5, EC 2.5.1.78
  (2S)-2-hydroxy-3-oxobutyl phosphate + 5-amino-6-(D-ribitylamino)uracil = 6,7-dimethyl-8-(1-D-ribityl)lumazine + phosphate + 2 H2O + H(+) [RHEA:26152]
  Function: Catalyzes the formation of 6,7-dimethyl-8-ribityllumazine by condensation of 5-amino-6-(D-ribitylamino)uracil with 3,4-dihydroxy-2-butanone 4-phosphate. This is the penultimate step in the biosynthesis of riboflavin.
  Evidence for the pathway: by sequence model

Pathway: riboflavin biosynthesis (cofactor biosynthesis) in Bacillus cereus (strain ATCC 14579 / DSM 31 / CCUG 7414 / JCM 2152 / NBRC 15305 / NCIMB 9373 / NCTC 2599 / NRRL B-3711).
